Organism: Homo sapiens
Source: UniProt tissue, tissue

Members (5):
1. CD6, ENPP3, HSPB1, LBP, SMPDL3A

Category: Blood serum